# Pip5k1a, phosphatidylinositol-4-phosphate 5-kinase, type 1, alpha (Rattus norvegicus)

Lipid-related gene in the LIPID MAPS Proteome Database (LMP013531). Gene ID 365865.

Synonyms: Pip5k1b;
Map Location: 2q34
Catalytic Activity: ATP + 1-phosphatidyl-1D-myo-inositol 4- phosphate = ADP + 1-phosphatidyl-1D-myo-inositol 4,5-bisphosphate.
Function: Catalyzes the phosphorylation of phosphatidylinositol 4- phosphate (PtdIns4P) to form phosphatidylinositol 4,5-bisphosphate (PtdIns(4,5)P2). PtdIns(4,5)P2 is involved in a variety of cellular processes and is the substrate to form phosphatidylinositol 3,4,5-trisphosphate (PtdIns(3,4,5)P3), another second messenger. The majority of PtdIns(4,5)P2 is thought to occur via type I phosphatidylinositol 4-phosphate 5-kinases given the abundance of PtdIns4P. Participates in a variety of cellular processes such as actin cytoskeleton organization, cell adhesion, migration and phagocytosis. Required for membrane ruffling formation, actin organization and focal adhesion formation during directional cell migration by controlling integrin-induced translocation of RAC1 to the plasma membrane. Together with PIP5K1C is required for phagocytosis, but they regulate different types of actin remodeling at sequential steps. Promotes particle ingestion by activating WAS that induces Arp2/3 dependent actin polymerization at the nascent phagocytic cup. Together with PIP5K1B is required after stimulation of G-protein coupled receptors for stable platelet adhesion. Plays a role during calcium-induced keratinocyte differentiation. Recruited to the plasma membrane by the E-cadherin/beta-catenin complex where it provides the substrate PtdIns(4,5)P2 for the production of PtdIns(3,4,5)P3, diacylglycerol and inositol 1,4,5-trisphosphate that mobilize internal calcium and drive keratinocyte differentiation. Together with PIP5K1C have a role during embryogenesis. Functions also in the nucleus where it acts as an activator of TUT1 adenylyltransferase activity in nuclear speckles, thereby regulating mRNA polyadenylation of a select set of mRNAs (By similarity). {ECO:0000250}.
Similarity: Contains 1 PIPK domain. {ECO:0000255 PROSITE- ProRule:PRU00781}.
Subcellular Location: Cell membrane {ECO:0000250}. Nucleus speckle {ECO:0000250}. Cytoplasm. Cell projection, ruffle {ECO:0000250}.
Subunit: Interacts with RAC1. Interacts with TUT1. Forms a complex with CDH1/E-cadherin, CTNNB1/beta-catenin and CTNND1 at the plasma membrane upon calcium stimulation (By similarity). {ECO:0000250}.
KEGG pathways: Endocytosis; Fc gamma R-mediated phagocytosis; Inositol phosphate metabolism; Inositol phosphate metabolism, PI=> PIP2 => Ins(1,4,5)P3 => Ins(1,3,4,5)P4; Metabolic pathways; Phosphatidylinositol signaling system; Regulation of actin cytoskeleton
Reactome pathways: Metabolism; Metabolism of lipids and lipoproteins; Phospholipid metabolism; PI Metabolism; Synthesis of PIPs at the plasma membrane
GO function: 1-phosphatidylinositol-4-phosphate 5-kinase activity (IEA); ATP binding (IEA)
GO process: actin cytoskeleton reorganization (IEA); activation of Rac GTPase activity (IEA); cell chemotaxis (IEA); fibroblast migration (IEA); focal adhesion assembly (IEA); phospholipid biosynthetic process (IEA); protein targeting to plasma membrane (IEA); ruffle assembly (IEA)
GO component: cytoplasm (IEA); lamellipodium (IEA); mRNA cleavage and polyadenylation specificity factor complex (IEA); nuclear speck (IEA); ruffle membrane (IEA)
Domains: Phosphatidylinositol-4-phosphate 5-kinase; Phosphatidylinositol-4-phosphate 5-kinase, C-terminal; Phosphatidylinositol-4-phosphate 5-kinase, N-terminal domain; Phosphatidylinositol-4-phosphate 5-kinase, core; Phosphatidylinositol-4-phosphate 5-kinase, core, subgroup